iCHOv1: MISCELLANEOUS
Organism: Cricetulus griseus
69 reactions and 68 genes.

1. Alcohol dehydrogenase (methanol) (ALCD1), EC 1.1.1.244
   Methanol + NAD+ <=> Formaldehyde + H+ + NADH  (cytosol)
   Genes: ((LOC100756617 or LOC100760081 or LOC100773005) and (LOC100756617 or LOC100760081 or LOC100773005)) or Adh7 or LOC100767633
   Rhea 19402, 19401; KEGG R00605; MetaNetX MNXR95708

2. Catalase A  peroxisomal (CATp), EC 1.11.1.21, 1.11.1.6
   2 Hydrogen peroxide => 2 H2O + O2  (peroxisome/glyoxysome)
   Genes: Cat
   Rhea 20309, 20310; KEGG R00009; MetaNetX MNXR96455

3. Cyanide sulfurtransferase, mitochondrial (CYANSTm), EC 2.8.1.1
   Hydrogen cyanide + Thiosulfate <=> H+ + Sulfite + Thiocyanate  (mitochondria)
   Genes: Tst
   Rhea 16883, 16884; KEGG R01931; MetaNetX MNXR138187

4. RE0702 (RE0702M)
   Hydrogen peroxide + H+ + Thiocyanate <=> Hypothiocyanite + H2O  (mitochondria)
   MetaNetX MNXR138744

5. Carboxylic acid dissociation (H2CO3D)
   CO2 + H2O <=> Carbonic acid  (cytosol)
   Genes: Ca5a or Ca5b or LOC100752607 or Ca6 or Ca9 or Ca4 or Ca14 or LOC100761433 or Ca8 or Ca7 or Ca13 or Ca1 or Ca12 or Ca3 or Ca2
   MetaNetX MNXR138493

6. Carboxylic acid dissociation (H2CO3Dm)
   CO2 + H2O <=> Carbonic acid  (mitochondria)
   Genes: Ca5a or Ca5b
   MetaNetX MNXR138493

7. Inorganic triphosphatase (PPA2), EC 3.6.1.25
   H2O + Inorganic triphosphate => H+ + Phosphate + Diphosphate  (cytosol)
   Rhea 14158, 14160; KEGG R00138; MetaNetX MNXR103069

8. Inorganic triphosphatase, mitochondrial (PPA2m), EC 3.6.1.25
   H2O + Inorganic triphosphate => H+ + Phosphate + Diphosphate  (mitochondria)
   Rhea 14158, 14160; KEGG R00138; MetaNetX MNXR103069

9. Inorganic diphosphatase, endoplasmic reticulum (PPAer), EC 3.6.1.1
   H2O + Diphosphate => H+ + 2 Phosphate  (endoplasmic reticulum)
   Genes: G6pc2 or G6pc3 or G6pc1
   Rhea 24577, 24576; KEGG R00004; MetaNetX MNXR100808

10. Inorganic diphosphatase, nuclear (PPAn), EC 3.6.1.1
   H2O + Diphosphate => H+ + 2 Phosphate  (nucleus)
   Genes: Lhpp
   Rhea 24577, 24576; KEGG R00004; MetaNetX MNXR100808

11. Peroxidase (multiple substrates) (PRDX), EC 1.11.1.7, 1.11.1.21, 1.11.1.6
   Hydrogen peroxide + Methanol => Formaldehyde + 2 H2O  (cytosol)
   Rhea 30691, 30692; KEGG R00602; MetaNetX MNXR103159

12. Peroxidase (multiple substrates) (PRDXl), EC 1.11.1.7, 1.11.1.21, 1.11.1.6
   Hydrogen peroxide + Methanol => Formaldehyde + 2 H2O  (lysosome)
   Rhea 30691, 30692; KEGG R00602; MetaNetX MNXR103159

13. RE0702 (RE0702C)
   Hydrogen peroxide + H+ + Thiocyanate <=> Hypothiocyanite + H2O  (cytosol)
   Genes: Lpo
   MetaNetX MNXR138744

14. RE0702 (RE0702E)
   Hydrogen peroxide + H+ + Thiocyanate <=> Hypothiocyanite + H2O  (extracellular space)
   Genes: Lpo or Epx
   MetaNetX MNXR138744

15. RE0702 (RE0702L)
   Hydrogen peroxide + H+ + Thiocyanate <=> Hypothiocyanite + H2O  (lysosome)
   MetaNetX MNXR138744

16. RE0702 (RE0702N)
   Hydrogen peroxide + H+ + Thiocyanate <=> Hypothiocyanite + H2O  (nucleus)
   MetaNetX MNXR138744

17. Gulonate dehydrogenase (GULND), EC 1.1.1.19, 1.1.1.2
   D-Glucuronate + H+ + NADPH <=> L-gulonate + NADP+  (cytosol)
   Genes: Akr1a1 or Akr1b1
   Rhea 14909, 14912; KEGG R01481; MetaNetX MNXR100472

18. RE1062 (RE1062M)
   Neurotensin + H2O <=> Neurotensin 1-10; Pglu-Leu-Tyr-Glu-Asn-Lys-Pro-Arg-Arg-Pro + Neurotensin 11-13  (mitochondria)
   Genes: Nln
   MetaNetX MNXR103498

19. RE0936 (RE0936C)
   Beta-casomorphin + H2O <=> Beta-casomorphin (1-6) + L-Isoleucine  (cytosol)
   MetaNetX MNXR103492

20. RE0937 (RE0937C)
   Neocasomorphin + H2O <=> Neocasomorphin (1-5) + L-Isoleucine  (cytosol)
   MetaNetX MNXR103493

21. RE0936 (RE0936E)
   Beta-casomorphin + H2O <=> Beta-casomorphin (1-6) + L-Isoleucine  (extracellular space)
   MetaNetX MNXR103492

22. RE0937 (RE0937E)
   Neocasomorphin + H2O <=> Neocasomorphin (1-5) + L-Isoleucine  (extracellular space)
   MetaNetX MNXR103493

23. RE0938 (RE0938C)
   Apelin-13 + H2O <=> Apelin (1-12) + L-Phenylalanine  (cytosol)
   MetaNetX MNXR103494

24. RE2269 (RE2269C)
   Kinetensin; Ile-Ala-Arg-Arg-His-Pro-Tyr-Phe-Leu + 2 H2O <=> Kinetensin 1-7 + L-Leucine + L-Phenylalanine  (cytosol)
   MetaNetX MNXR103643

25. RE2270 (RE2270C)
   Kinetensin; Ile-Ala-Arg-Arg-His-Pro-Tyr-Phe-Leu + H2O <=> Kinetensin 1-8 + L-Leucine  (cytosol)
   MetaNetX MNXR103644

26. RE2273 (RE2273C)
   Neuromedin N + H2O <=> Neuromedin N (1-4) + L-Leucine  (cytosol)
   MetaNetX MNXR103646

27. RE0938 (RE0938E)
   Apelin-13 + H2O <=> Apelin (1-12) + L-Phenylalanine  (extracellular space)
   MetaNetX MNXR103494

28. Chymase (RE2269E)
   Kinetensin; Ile-Ala-Arg-Arg-His-Pro-Tyr-Phe-Leu + 2 H2O <=> Kinetensin 1-7 + L-Leucine + L-Phenylalanine  (extracellular space)
   Genes: LOC100767563 or Cpa3
   MetaNetX MNXR103643

29. Carboxypeptidase A (RE2270E)
   Kinetensin; Ile-Ala-Arg-Arg-His-Pro-Tyr-Phe-Leu + H2O <=> Kinetensin 1-8 + L-Leucine  (extracellular space)
   Genes: Cpa6 or Cpa1 or Cpa5
   MetaNetX MNXR103644

30. Carboxypeptidase A (RE2273E)
   Neuromedin N + H2O <=> Neuromedin N (1-4) + L-Leucine  (extracellular space)
   Genes: Cpa6 or Cpa1 or Cpa5
   MetaNetX MNXR103646

31. RE1063 (RE1063C)
   Dynorphin A 1-8 + H2O <=> Dynorphin A (1-5) + Dynorphin A (6-8)  (cytosol)
   MetaNetX MNXR103499

32. RE1064 (RE1064C)
   Dynorphin B + 2 H2O <=> Dynorphin A (1-5) + Dynorphin B (10-13) + Dynorphin B (6-9)  (cytosol)
   MetaNetX MNXR103500

33. RE1062 (RE1062C)
   Neurotensin + H2O <=> Neurotensin 1-10; Pglu-Leu-Tyr-Glu-Asn-Lys-Pro-Arg-Arg-Pro + Neurotensin 11-13  (cytosol)
   MetaNetX MNXR103498

34. 2  3  cyclic nucleotide 2  phosphodiesterase  2  3  cyclic UMP (23CN2P2), EC 3.1.4.16
   2',3'-Cyclic UMP + H2O <=> 3 UMP + H+  (cytosol)
   Rhea 27879, 27881; KEGG R03538; MetaNetX MNXR94723

35. 2',3'-Cyclic-Nucleotide 3'-Phosphodiesterase (RE1860E), EC 3.1.4.16
   2',3'-Cyclic UMP + H2O <=> 3 UMP + H+  (extracellular space)
   Genes: Cnp
   Rhea 27879, 27881; KEGG R03538; MetaNetX MNXR94723

36. Catechol O-Methyltransferase (RE2127C)
   S-Adenosyl-L-methionine + N-Benzoylglycine => O-methylhippurate + S-Adenosyl-L-homocysteine + H+  (cytosol)
   MetaNetX MNXR103614

37. RE2221 (RE2221C)
   8-dehydrocholesterol; 3beta-Cholesta-5,8-dien-3-ol + H+ + NADH + O2 => 27alpha-hydroxy-8-dehydrocholesterol + H2O + NAD+  (cytosol)
   MetaNetX MNXR103636

38. RE2221 (RE2221M)
   8-dehydrocholesterol; 3beta-Cholesta-5,8-dien-3-ol + H+ + NADH + O2 => 27alpha-hydroxy-8-dehydrocholesterol + H2O + NAD+  (mitochondria)
   Genes: LOC100751584
   MetaNetX MNXR103636

39. 3Alpha-Hydroxysteroid 3-Dehydrogenase (Si-Specific) (RE2154C), EC 1.1
   5alpha-Pregnane-3,20-dione + H+ + NADH <=> Allopregnanolone + NAD+  (cytosol)
   Rhea 41991, 41981; MetaNetX MNXR103630

40. Steroid 21-Monooxygenase (RE2155C)
   Allopregnanolone + H+ + NADH + O2 => 21-hydroxyallopregnanolone + H2O + NAD+  (cytosol)
   MetaNetX MNXR103631

41. RE2155 (RE2155R)
   Allopregnanolone + H+ + NADH + O2 => 21-hydroxyallopregnanolone + H2O + NAD+  (endoplasmic reticulum)
   Genes: LOC100767691
   MetaNetX MNXR103631

42. RE1317 (RE1317C)
   L-Iditol; (2R,3S,4S,5R)-Hexane-1,2,3,4,5,6-hexol + NAD+ <=> H+ + NADH + L Sorbose  (cytosol)
   MetaNetX MNXR103510

43. RE2272 (RE2272C)
   Neuromedin B; Gly-Asn-Leu + H2O <=> Neuromedin B (1-3) + Neuromedin B (4-10)  (cytosol)
   MetaNetX MNXR103645

44. RE2445 (RE2445C)
   N-acetyl-seryl-aspartyl-lysyl-proline + H2O <=> N-acetyl-seryl-aspartate + Lysyl-proline  (cytosol)
   MetaNetX MNXR143338

45. Peptidyl-Dipeptidase A (RE2445E)
   N-acetyl-seryl-aspartyl-lysyl-proline + H2O <=> N-acetyl-seryl-aspartate + Lysyl-proline  (extracellular space)
   Genes: Ace2 or Ace
   MetaNetX MNXR143338

46. RE2272 (RE2272L)
   Neuromedin B; Gly-Asn-Leu + H2O <=> Neuromedin B (1-3) + Neuromedin B (4-10)  (lysosome)
   Genes: Tpp1
   MetaNetX MNXR103645

47. RE2474 (RE2474C)
   Diazepam + H+ + NADPH + O2 => Nordazepam + Formaldehyde + H2O + NADP+  (cytosol)
   Genes: (LOC100755851 or LOC100759787 or LOC100760248 or LOC100762876 or LOC100763166 or LOC100763652 or LOC100765152 or LOC100765441 or LOC100765891 or LOC100766524) and Por
   MetaNetX MNXR103683

48. RE2306 (RE2306E)
   Thyrotropin releasing hormone + H2O <=> 5-Oxoproline + Histidyl-prolinamide  (extracellular space)
   Genes: Trhde
   MetaNetX MNXR143335

49. RE2513 (RE2513C), EC 1.11.2.2
   Chloride + Hydrogen peroxide + H+ <=> Hypochlorous acid + H2O  (cytosol)
   Rhea 28221, 28220; KEGG R09564; MetaNetX MNXR103687

50. RE2514 (RE2514C)
   Hypochlorous acid + H+ + Nitrite <=> Nitryl chloride + H2O  (cytosol)
   MetaNetX MNXR103688

51. RE2513 (RE2513E), EC 1.11.2.2
   Chloride + Hydrogen peroxide + H+ <=> Hypochlorous acid + H2O  (extracellular space)
   Genes: Mpo
   Rhea 28221, 28220; KEGG R09564; MetaNetX MNXR103687

52. Peroxidase (RE2514E)
   Hypochlorous acid + H+ + Nitrite <=> Nitryl chloride + H2O  (extracellular space)
   MetaNetX MNXR103688

53. RE2513 (RE2513L), EC 1.11.2.2
   Chloride + Hydrogen peroxide + H+ <=> Hypochlorous acid + H2O  (lysosome)
   Genes: Mpo
   Rhea 28221, 28220; KEGG R09564; MetaNetX MNXR103687

54. RE2514 (RE2514L)
   Hypochlorous acid + H+ + Nitrite <=> Nitryl chloride + H2O  (lysosome)
   MetaNetX MNXR103688

55. RE2513 (RE2513N), EC 1.11.2.2
   Chloride + Hydrogen peroxide + H+ <=> Hypochlorous acid + H2O  (nucleus)
   Rhea 28221, 28220; KEGG R09564; MetaNetX MNXR103687

56. RE2514 (RE2514N)
   Hypochlorous acid + H+ + Nitrite <=> Nitryl chloride + H2O  (nucleus)
   MetaNetX MNXR103688

57. NADPH:Quinone Reductase (RE2526C)
   Dopaminochrome + H+ + NADPH <=> Leukoaminochrome + NADP+  (cytosol)
   MetaNetX MNXR103695

58. Beta-Glucuronidase (RE2541E)
   Gama-CEHC-glucuronide + H2O <=> Gama-carboxyethyl-hydroxychroman + D-Glucuronate + H+  (extracellular space)
   Genes: Kl
   MetaNetX MNXR103697

59. Beta-Glucuronidase (RE3381E)
   Alpha-CEHC-glucuronide + H2O <=> 3'-carboxy-alpha-chromanol + D-Glucuronate + H+  (extracellular space)
   Genes: Kl
   MetaNetX MNXR143342

60. RE2541 (RE2541L)
   Gama-CEHC-glucuronide + H2O <=> Gama-carboxyethyl-hydroxychroman + D-Glucuronate + H+  (lysosome)
   Genes: Gusb
   MetaNetX MNXR103697

61. RE3381 (RE3381L)
   Alpha-CEHC-glucuronide + H2O <=> 3'-carboxy-alpha-chromanol + D-Glucuronate + H+  (lysosome)
   Genes: Gusb
   MetaNetX MNXR143342

62. RE2622 (RE2622R)
   2-hydroxyamino-3,8-dimethylimidazo[4,5-f]quinoxaline + UDP-D-glucuronate => 2-hydroxyamino-MeIQx-N2-(beta-1-glucosiduronyl)-2-hydroxyamino-3,8-dimethylimidazo[4,5-f]quinoxaline + H+ + UDP  (endoplasmic reticulum)
   Genes: LOC100750340 or LOC100755423 or LOC100751325 or LOC100763430 or LOC103163585 or LOC100751798
   MetaNetX MNXR103702

63. RE2404 (RE2404R)
   3'-carboxy-alpha-chromanol + UDP-D-glucuronate => Alpha-CEHC-glucuronide + UDP  (endoplasmic reticulum)
   Genes: LOC100750340 or LOC100755423 or LOC100751325 or LOC100763430 or LOC103163585 or LOC100751798
   MetaNetX MNXR143336

64. RE2405 (RE2405R)
   Gama-carboxyethyl-hydroxychroman + UDP-D-glucuronate => Gama-CEHC-glucuronide + UDP  (endoplasmic reticulum)
   Genes: LOC100750340 or LOC100755423 or LOC100751325 or LOC100763430 or LOC103163585 or LOC100751798
   MetaNetX MNXR103668

65. RE2444 (RE2444C)
   5-HT-moduline + H2O <=> L-leucyl-L-serine + L-alanyl-L-leucine  (cytosol)
   MetaNetX MNXR103677

66. RE3515 (RE3515C)
   3-(methylthio)propionate + H+ <=> Acrylic acid + Methanethiol  (cytosol)
   MetaNetX MNXR103941

67. Thioredoxin (ubiquinone 10) reductase (NADPH) (TRDR2)
   H+ + NADPH + Ubiquinone-10 => NADP+ + Ubiquinol-10  (cytosol)
   Genes: Txnrd1
   MetaNetX MNXR104922

68. Thioredoxin (ubiquinone 10) reductase (NADH) (TRDR3)
   H+ + NADH + Ubiquinone-10 => NAD+ + Ubiquinol-10  (cytosol)
   Genes: Txnrd1
   MetaNetX MNXR104923

69. Fe(II):oxygen oxidoreductase Porphyrin and chlorophyll metabolism EC:1.16.3.1 (r0016)
   4 Fe2+ + 4 H+ + O2 => 4 Iron (Fe3+) + 2 H2O  (extracellular space)
   Genes: Cp or (Fth1 and (Ftl or LOC100764157))
   Rhea 11437, 11149; KEGG R00078; MetaNetX MNXR99561